Type: synthetic organic

Targets:
- interleukin 1 receptor associated kinase 1 [IRAK1] (inhibitor, inhibition; pIC50 7.3; human)
- interleukin 1 receptor associated kinase 4 [IRAK4] (inhibitor, inhibition; pIC50 9.0; human)

Ligand: compound 1 [WO2012007375]